Possible Homo sapiens genes, matched automatically to the figure's text: EEF1A1, MAVS, NKRF, TRAF3, TNFAIP3, TLR7, RNF11, STAT1, NOTCH1, RNF125, TRIAP1, STAT3, MAP2K7, SOCS5, IRF1, PTEN

Caption: Key miRNAs and their targets involved in the host cell response to JEV invasion. A majority of miRNAs regulate the NFκB pathway, including miR-155-targeted SHIP1 and PEL1, miR-301-targeted NKRF, miR-22-targeted MAVS, miR29-b-targeted TNFAIP3 and miR-19b-3p-targeted RNF11. IFN and cytokine response is regulated by miR-301-targeted SOCS5 and IRF1, miR-432-targeted STAT1 and miR-34c-5p-regulated NOTCH1. RIG1 regulates miR-15 promoter via the MAPK/NFκB pathways. miR-15 regulates RIG-1 via its target RNF125. miR-22 promoter is indirectly regulated by JEV. miR-33a5p targets the translation factor EEF1A1 to restrict viral replication. TRIAP1, STAT3 and MAP2K7 are targeted by miR-125b-5p. miR-374-5p targets PTEN to regulate the PI3K/AKT pathway. let-7a/b targets cell surface receptors, NOTCH1 and TLR7, and is exported in exosomes to cause neuronal apoptosis by caspase activation.
Paper: Involvement of host microRNAs in flavivirus-induced neuropathology: An update. Atreye Majumdar, et al. J Biosci. 2022;47(3):54. PMC9425815, F3
Pathway figure: Involvement of host microRNAs in flavivirus-induced neuropathology: An update
